MNXR191726: reaction in the MetaNetX namespace

Reaction: Cu:pyrimidine-2,6-bis(thiocarboxylate) radical (MNXM1106172) + trichloromethyl(.) (MNXM1112470) = trichloromethylthioester of Cu:pyrimidine-2,6-bis(thiocarboxylate) (MNXM13158)
Mass and charge balanced.
Compounds:
- Cu:pyrimidine-2,6-bis(thiocarboxylate) radical (MNXM1106172; metacycM:CPD-8209), C7H4Cl2CuNO2S2, charge 0, SMILES O=C1S[Cu](Cl)(Cl)N2C1=CC=CC2C(=O)[S]
- trichloromethyl(.) (MNXM1112470; chebi:30737), CCl3, charge 0, SMILES Cl[C](Cl)Cl
- trichloromethylthioester of Cu:pyrimidine-2,6-bis(thiocarboxylate) (MNXM13158; metacycM:CPD-8210), C8H4Cl5CuNO2S2, charge 0, SMILES O=C1S[Cu](Cl)(Cl)N2C1=CC=CC2C(=O)SC(Cl)(Cl)Cl

The same reaction in each source database:
- MetaCyc RXN-8395: Cu:pyrimidine-2,6-bis(thiocarboxylate) radical + trichloromethyl radical = trichloromethylthioester of Cu:pyrimidine-2,6-bis(thiocarboxylate)
